# T-box(Phe) regulon

Organism: Streptococcus gordonii str. Challis substr. CH1
Source: RegPrecise 3
Regulator type: RNA regulatory element
Size: 3 genes in 1 operons
Method: comparative genomics reconstruction; positions are relative to the first gene's start codon

Regulated operons:
- pheS-paiA-pheT. Element: AATCCGCAAGACCAG... at -199 (score 49). Genes: pheS (SGO_0859): Phenylalanyl-tRNA synthetase alpha chain (EC 6.1.1.20); paiA (SGO_0860): acetyltransferase, GNAT family; pheT (SGO_0861): Phenylalanyl-tRNA synthetase beta chain (EC 6.1.1.20).

Biological process: Amino acid metabolism
Effector: Phe-tRNA
Regulator family: RF00230
Regulog: T-box(Phe) - Streptococcaceae
